# CTLH complex
Organism: Homo sapiens
Source: HGNC, mainclass

Members (7):
1. ARMC8, GID8, MAEA, MKLN1, RANBP9, RMND5A, SWSAP1